MNXR184171: IkappaB kinase

Reaction: an IkappaB protein (MNXM18635) + ATP (MNXM3) = ADP (MNXM40333)
Not balanced or not checked.
Compounds:
- an IkappaB protein (MNXM18635; metacycM:IkB-proteins)
- ATP (MNXM3; chebi:30616), C10H12N5O13P3, charge -4, SMILES NC1=NC=NC2=C1N=CN2[C@@H]1O[C@H](COP(=O)([O-])OP(=O)([O-])OP(=O)([O-])[O-])[C@@H](O)[C@H]1O
- ADP (MNXM40333; chebi:456216), C10H12N5O10P2, charge -3, SMILES NC1=NC=NC2=C1N=CN2[C@@H]1O[C@H](COP(=O)([O-])OP(=O)([O-])[O-])[C@@H](O)[C@H]1O
EC numbers: 2.7.11.10 (IkappaB kinase)

The same reaction in each source database:
- ModelSEED rxn41661: ATP + IkB-proteins = ADP
